Regulated entity: ITGA5
Type: protein
Organism: Homo sapiens
Identifier: P08648
Protein name: Integrin alpha-5

Curated causal relations that act on it:
DIDO1 (Death-inducer obliterator 1) increases the expression of ITGA5 by transcriptional regulation.
  Evidence (PMID 22469980; Homo sapiens, Mel Ju cell): Dido1 upregulates the expression of Integrin αV, thereby influencing the attachment, apoptosis and migration of melanoma cells.

HOXD3 (Homeobox protein Hox-D3) increases the expression of ITGA5 by transcriptional regulation.
  Evidence (PMID 14610084; Homo sapiens): The homeobox transcription factor Hox D3 promotes integrin alpha5beta1 expression and function during angiogenesis.